methyl caproate
Drosophila melanogaster, Comparative Toxicogenomics Database, MeSH C060775

Methyl caproate results in increased activity of protein:
- Or22a (PMID 17103386)

Effects on cell and tissue processes:
- methyl caproate results in increased detection of chemical stimulus involved in sensory perception of smell, in Olfactory Receptor Neurons (PMID 17103386)
- methyl caproate results in increased olfactory receptor activity, in Olfactory Receptor Neurons (PMID 17103386)
